Reaction: 2-Dehydropantoate + Tetrahydrofolyl-[Glu](4) <-> H2O + alpha-Ketovaline + 5,10-Methylenetetrahydrofolyl-[Glu](4) (SABIO-RK)

Escherichia coli: 3-methyl-2-oxobutanoate hydroxymethyltransferase (EC 2.1.2.11), panB (P31057). Source: Ketopantoate hydroxymethyltransferase. II. Physical, catalytic, and regulatory properties (PMID 6463).
  2-Dehydropantoate + Tetrahydrofolyl-[Glu](4) => alpha-Ketovaline + H2O + 5,10-Methylenetetrahydrofolyl-[Glu](4); rate law Hill Cooperativity; pH 6.8, 37 °C; Vmax 0.0001117 mol s^-1 g^-1, concentration(2-Dehydropantoate) 0.007 M, Km(Tetrahydrofolyl-[Glu](4)) 0.0001 M, S_half(Tetrahydrofolyl-[Glu](4)) 0.0001 M